MNXR153858: dihydrophenylacetyl CoA Hydratase

Reaction: 2 Hydroxyphenylacetyl CoA + H2O = 1,2-Dihydroxy-1,2-dihydrophenylacetyl-CoA
Not balanced or not checked.
Compounds:
- 2 Hydroxyphenylacetyl CoA (MNXM148614; biggM:2hphaccoa)
- H2O (WATER; mnx:WATER), H2O, charge 0, SMILES [H]O[H]
- 1,2-Dihydroxy-1,2-dihydrophenylacetyl-CoA (MNXM6576; biggM:2dhphaccoa)

The same reaction in each source database:
- BiGG 2DHPACCOAH (dihydrophenylacetyl CoA Hydratase): H2O H2O + 2 Hydroxyphenylacetyl CoA C29H42N7O18P3S = 1,2-Dihydroxy-1,2-dihydrophenylacetyl-CoA
